Organism: Agrobacterium tumefaciens str. C58 (Cereon)
Source: RegPrecise 3
Regulator type: Transcription factor
Regulation mode: repressor
Size: 3 genes in 2 operons
Method: comparative genomics reconstruction; positions are relative to the first gene's start codon

Regulated operons:
- ansP-ansA. Sites: AGCTGTCTTACAGAT at -230 (score 5.2); ATCTGTCATGCAGCT at -128 (score 4.6). Genes: ansP (Atu3792): L-asparagine permease; ansA (Atu3791): L-asparaginase (EC 3.5.1.1).
- aspA. Sites: AGCTGCATGACAGAT at -145 (score 4.6); ATCTGTAAGACAGCT at -43 (score 5.2). Genes: aspA (Atu3793): Aspartate ammonia-lyase (EC 4.3.1.1).

Regulon: AnsR regulon
Biological process: Aspartate utilization; Asparagine degradation
Regulator family: GntR/Others
Regulator locus tag: Atu3794
Regulog: AnsR - Rhizobiales
